ATP5L: innate immunity interactions
Curated in InnateDB. Organism: Homo sapiens.

ADRB2 physically associates with ATP5L (physical association). affinity chromatography technology, epithelial cell, embryonic kidney cell line, PMID 23798571
CDK2 physically associates with ATP5L (physical association). coimmunoprecipitation, embryonic stem cell line, PMID 21319273